A lipid-related gene of Macaca mulatta (LIPID MAPS Proteome Database).

Catalytic Activity: Phosphatidylcholine + H(2)O = 1- acylglycerophosphocholine + a carboxylate.
Cofactor: Note=Binds 1 calcium ion per subunit. ;
Similarity: Belongs to the phospholipase A2 family.
Subcellular Location: Secreted
KEGG pathways: alpha-Linolenic acid metabolism; Arachidonic acid metabolism; Ether lipid metabolism; Fat digestion and absorption; Glycerophospholipid metabolism; Linoleic acid metabolism; Metabolic pathways; Pancreatic secretion; Ras signaling pathway; Vascular smooth muscle contraction
GO function: calcium ion binding (IEA); phospholipase A2 activity (IEA); phospholipid binding (IEA)
GO process: lipid catabolic process (IEA); negative regulation of epithelial cell proliferation (IEA); phosphatidic acid metabolic process (IEA); somatic stem cell maintenance (IEA)
GO component: endoplasmic reticulum (IEA); extracellular space (IEA); mitochondrion (IEA)
Domains: Phospholipase A2; Phospholipase A2 domain; Phospholipase A2, active site

This is PLA2G2A, phospholipase A2, group IIA (platelets, synovial fluid) (Macaca mulatta).